slc2a13b (ZFIN:ZDB-GENE-090812-1)
GO-CAM causal activity model. Organism: Danio rerio.

Annotated activities:
- slc2a13b has D-glucose transmembrane transporter activity [direct assay: PMID 21123760]